3-hydroxyisobutyrate (Homo sapiens): relations recorded in HumanCyc
Pathway Commons derived these pairs by rule from the database's reactions. Any PMIDs belong to those reactions, and may not test the pair.

3-hydroxyisobutyrate is produced from 3-hydroxy-2-methylpropanoyl-CoA(4-) [PMID 8188708, 11580916].